Curated chemical-gene interactions, Comparative Toxicogenomics Database
Organism: Canis lupus familiaris

Effects on cell and tissue processes:
- the compound inhibits the reaction [Isoproterenol results in decreased regulation of blood pressure], in Blood Vessels (PMID 6103674)

Compound: IPS 339 (MeSH C014898)
